Light-dependent CKI1 expression controls cytokinin signaling
Light Controls Cytokinin Signaling via Transcriptional Regulation of Constitutively Active Sensor Histidine Kinase CKI1. Tereza Dobisova, et al. Plant Physiol. 2017 May;174(1):387-404. PMC5411129, F5

Light-dependent CKI1 expression controls cytokinin signaling. A, Model of interaction between light and cytokinin signaling via light-controlled CKI1. Light initiates autophosphorylation and nuclear transport of phytochromes that interact with PIF3 and mediate its light-dependent degradation. PIF3, which is able to act as both positive and negative regulator, binds to the promoter of transcriptional repressor CCA1 and controls its expression. Both PIF3 and CCA1 bind directly to the CKI1 promoter. Via an as-yet unknown mechanism that includes the action of phyA, and possibly other light receptors, light quality is translated into changes in the spatiotemporal specificity of CKI1 expression that include both up- and down-regulation of CKI1 activity. Besides that, CKI1 is also under cytokinin control. The resulting changes in the expression of constitutively active CKI1 modulate MSP activity at the level of ARRs-A expression and regulate cytokinin sensitivity. The exact position at which cytokinin signaling is negatively regulated via ARRs-A is still not clear. For the sake of simplicity, it is shown here as inhibiting the final step in the MSP signaling. The nuclear transport of AHPs and phytochromes is not part of the model as well. (Color code: blue, CK signaling pathway and response; orange, phytochrome signaling pathway and light-mediated response.) B, CKI1 expression is both under direct (nondevelopmental) and indirect (developmental) light control. Light-induced (direct, nondevelopmental) control over CKI1 is apparent in the SAM and LRC, where R light, potentially together with other components of the white light, positively regulates CKI1 via phyA and possibly other light receptors. In parallel, phyA mediates negative regulation of CKI1 by FR light in those tissues. Light-mediated (indirect, developmental) regulation of CKI1 associates with etiolation, leading to up-regulation of CKI1 in the vasculature of cotyledons, hypocotyl, and root transition zone. The spatiotemporal specificity of CKI1 expression in etiolated seedlings controls apical hook opening, hypocotyl elongation, and root growth.

Automatic matches of the figure's words to Homo sapiens gene names (unchecked): CCA1
